Data on one enzyme class from the literature (BRENDA) (part 1 of 2)
Substrates and products in Aspergillus niger: 1-naphthyl acetate + H2O -> 1-naphthol + acetate (73% activity compared to carbaryl) [Zhang 2003]; 3,5-dimethylphenyl N-methylcarbamate + H2O -> ? + methylamine + CO2 (91% activity compared to carbaryl) [Zhang 2003]; 4-nitrophenyl acetate + H2O -> 4-nitrophenol + acetate (77% activity compared to carbaryl) [Zhang 2003]; aldicarb + H2O -> ? + methylamine + CO2 (18% activity compared to carbaryl) [Zhang 2003]; carbaryl + H2O -> 1-naphthol + methylamine + CO2 (preferred substrate, 100% activity) [Zhang 2003]; carbofuran + H2O -> carbofuran phenol + methylamine + CO2 (83% activity compared to carbaryl) [Zhang 2003]; fenobucarb + H2O -> ? + methylamine + CO2 (32% activity compared to carbaryl) [Zhang 2003]; isoprocarb + H2O -> ? + methylamine + CO2 (43% activity compared to carbaryl) [Zhang 2003]; metolcarb + H2O -> ? + methylamine + CO2 (87% activity compared to carbaryl) [Zhang 2003]; hydrolase activity is undetectable with chloropropham, S-ethyl dipropylthiocarbamate, and parathion [Zhang 2003]; propoxur + H2O -> ? + methylamine + CO2 (54% activity compared to carbaryl) [Zhang 2003]; xylylcarb + H2O -> ? + methylamine + CO2 (93% activity compared to carbaryl) [Zhang 2003]
Inhibitors (-) in Aspergillus niger: 2-chloromercuribenzoate (21% residual activity at 1 mM) [Zhang 2003]; Ag+ (complete inhibition at 1 mM) [Zhang 2003]; Cu2+ (91% residual activity at 1 mM) [Zhang 2003]; diisopropylfluorophosphate (33.6% residual activity at 1 mM) [Zhang 2003]; Hg2+ (complete inhibition at 1 mM) [Zhang 2003]; iodoacetic acid (13% residual activity at 1 mM) [Zhang 2003]; Mg2+ (93% residual activity at 1 mM) [Zhang 2003]; Mn2+ (96% residual activity at 1 mM) [Zhang 2003]; not inhibited by EDTA and phenanthroline [Zhang 2003]; phenylmethylsulfonyl fluoride (24.6% residual activity at 1 mM) [Zhang 2003]; Zn2+ (95% residual activity at 1 mM) [Zhang 2003]
KM in Aspergillus niger: 0.012 mM for Carbaryl (at pH 7.0 and 30°C) [Zhang 2003]; 0.036 mM for 4-nitrophenyl acetate (at pH 7.0 and 30°C) [Zhang 2003]; 0.039 mM for xylylcarb (at pH 7.0 and 30°C) [Zhang 2003]; 0.041 mM for metolcarb (at pH 7.0 and 30°C) [Zhang 2003]; 0.053 mM for 1-naphthyl acetate (at pH 7.0 and 30°C) [Zhang 2003]; 0.067 mM for carbofuran (at pH 7.0 and 30°C) [Zhang 2003]; 0.093 mM for 3,5-dimethylphenyl N-methylcarbamate (at pH 7.0 and 30°C) [Zhang 2003]; 0.387 mM for propoxur (at pH 7.0 and 30°C) [Zhang 2003]; 0.551 mM for isoprocarb (at pH 7.0 and 30°C) [Zhang 2003]; 0.587 mM for fenobucarb (at pH 7.0 and 30°C) [Zhang 2003]; 1.038 mM for Aldicarb (at pH 7.0 and 30°C) [Zhang 2003]
kcat in Aspergillus niger: 548 s-1 for Aldicarb (at pH 7.0 and 30°C) [Zhang 2003]; 613 s-1 for fenobucarb (at pH 7.0 and 30°C) [Zhang 2003]; 670 s-1 for isoprocarb (at pH 7.0 and 30°C) [Zhang 2003]; 717 s-1 for propoxur (at pH 7.0 and 30°C) [Zhang 2003]; 906 s-1 for 1-naphthyl acetate (at pH 7.0 and 30°C) [Zhang 2003]; 1070 s-1 for 4-nitrophenyl acetate (at pH 7.0 and 30°C) [Zhang 2003]; 1282 s-1 for carbofuran (at pH 7.0 and 30°C) [Zhang 2003]; 1369 s-1 for metolcarb (at pH 7.0 and 30°C) [Zhang 2003]; 1581 s-1 for 3,5-dimethylphenyl N-methylcarbamate (at pH 7.0 and 30°C) [Zhang 2003]; 1633 s-1 for xylylcarb (at pH 7.0 and 30°C) [Zhang 2003]; 1724 s-1 for Carbaryl (at pH 7.0 and 30°C) [Zhang 2003]
kcat/KM in Aspergillus niger: 530 mM-1 s-1 for Aldicarb (at pH 7.0 and 30°C) [Zhang 2003]; 1040 mM-1 s-1 for fenobucarb (at pH 7.0 and 30°C) [Zhang 2003]; 1210 mM-1 s-1 for isoprocarb (at pH 7.0 and 30°C) [Zhang 2003]; 1850 mM-1 s-1 for propoxur (at pH 7.0 and 30°C) [Zhang 2003]; 17000 mM-1 s-1 for 3,5-dimethylphenyl N-methylcarbamate (at pH 7.0 and 30°C) [Zhang 2003]; 17100 mM-1 s-1 for 1-naphthyl acetate (at pH 7.0 and 30°C) [Zhang 2003]; 19300 mM-1 s-1 for carbofuran (at pH 7.0 and 30°C) [Zhang 2003]; 29700 mM-1 s-1 for 4-nitrophenyl acetate (at pH 7.0 and 30°C) [Zhang 2003]; 33400 mM-1 s-1 for metolcarb (at pH 7.0 and 30°C) [Zhang 2003]; 41800 mM-1 s-1 for xylylcarb (at pH 7.0 and 30°C) [Zhang 2003]; 144000 mM-1 s-1 for Carbaryl (at pH 7.0 and 30°C) [Zhang 2003]
Specific activity in Aspergillus niger: 3.7 µmol/min/mg (cell extract, at pH 7.0 and 30°C) [Zhang 2003]; 968 µmol/min/mg (after 262fold purification, at pH 7.0 and 30°C) [Zhang 2003]
Subunits in Aspergillus niger: monomer (1 * 50000, SDS-PAGE) [Zhang 2003]
Molecular weight in Aspergillus niger: 48000 Da (gel filtration) [Zhang 2003]
pH optimum in Aspergillus niger: 7.5 [Zhang 2003]
pH range in Aspergillus niger: 5.5-9 (more than 75% activity between pH 5.5 and 9.0) [Zhang 2003]
Temperature optimum in Aspergillus niger: 45 °C [Zhang 2003]
Temperature range in Aspergillus niger: 30-55 °C (more than 50% activity between 30 and 55 C. The enzyme has 56% of its full activity at 55 C and is completely inactivated at 65 C) [Zhang 2003]
pI in Aspergillus niger: 4.6 (isoelectric focusing) [Zhang 2003]
pH stability in Aspergillus niger: 6-8 (the enzyme remains stable at pH 6.0 and 8.0 with more than 90% activity remaining after 1 h) [Zhang 2003]
Purification in Aspergillus niger: protamine sulfate precipitation, ammonium sulfate precipitation, phenyl Sepharose column chromatography, DEAE-Sepharose column chromatography, and Sephacryl 200 gel filtration [Zhang 2003]
Substrates and products in Achromobacter sp. WM111: 4-nitrophenyl acetate + H2O -> 4-nitrophenol + acetate [Derbyshire 1987]; aldicarb + H2O -> ? + methylamine + CO2 (i.e. 2-methyl-2-(methylthio)propionaldehyde O-(N-methylcarbamoyl)oxime) [Derbyshire 1987]; carbaryl + H2O -> 1-naphthol + methylamine + CO2 [Derbyshire 1987, Karns 1991, Tomasek 1989, Naqvi 2009]; carbofuran + H2O -> 2,3-dihydro-2,2-dimethyl-7-benzofuranol + methylamine + CO2 (i.e. 2,3-dihydro-2,2-dimethyl-7-benzofuranyl N-methylcarbamate) [Derbyshire 1987]; the enzyme is unable to hydrolyze parathion (O,O-diethyl O-(4-nitrophenyl) phosphorothioate), S-ethyl dipropylthiocarbamate, or chlorpropham (isopropyl 3-chlorocarbanilate) [Derbyshire 1987]; 2-nitrophenyl dimethylcarbamate + H2O -> ? + methylamine + CO2 [Karns 1991]; aldicarb + H2O -> ? + methylamine + CO2 [Karns 1991]; carbofuran + H2O -> ? + methylamine + CO2 [Karns 1991, Tomasek 1989]; the purified enzyme has no urease activity [Karns 1991]; 1-naphthyl acetate + H2O -> 1-naphthol + acetate [Naqvi 2009]; dimethyl umbelliferyl phosphate + H2O -> umbelliferone + dimethyl phosphate [Naqvi 2009]; no activity with diethyl umbelliferyl phosphate, chlorpyrifos and parathion [Naqvi 2009]
Cofactors in Achromobacter sp. WM111: the enzyme does not require any cofactor [Derbyshire 1987]
Metals and ions in Achromobacter sp. WM111: Mn2+ (required for enzyme activity. The enzyme preparation is stabilized at all stages of the purification regimen by manganese ions) [Karns 1991]; not influenced by Mg2+, Ca2+, Co2+, Cu2+, Fe2+, Ni2+, Pd2+, Sn2+, or Zn2+ [Karns 1991]; Mn2+ (dependent on) [Naqvi 2009]
Inhibitors (-) in Achromobacter sp. WM111: EDTA (the addition of EDTA results in the complete inactivation of the enzyme. Addition of 1 mM Mn2+ to the reaction mixture restores the activity to 70% of its original level) [Karns 1991]; acetone (20% residual activity in 25% (v/v) acetone) [Naqvi 2009]; acetonitrile (20% residual activity in 14% (v/v) acetonitrile) [Naqvi 2009]; Cu2+ (complete inhibition at 1 mM) [Naqvi 2009]; EDTA (about 40% inhibition at 100 mM) [Naqvi 2009]; Fe2+ (complete inhibition at 1 mM) [Naqvi 2009]; Fe3+ (complete inhibition at 1 mM) [Naqvi 2009]; methanol (20% residual activity in 25% (v/v) methanol) [Naqvi 2009]; Phenanthroline (complete inhibition at 10 mM) [Naqvi 2009]; Zn2+ (complete inhibition at 1 mM) [Naqvi 2009]
KM in Achromobacter sp. WM111: 0.015 mM for Carbaryl (at pH 8.3 and 25°C) [Derbyshire 1987]; 0.056 mM for carbofuran (at pH 8.3 and 25°C) [Derbyshire 1987]; 2.8 mM for Aldicarb (at pH 8.3 and 25°C) [Derbyshire 1987]; 0.063 mM for carbofuran (at pH 8.5 and 37°C) [Karns 1991]; 2.7 mM for 2-nitrophenyl dimethylcarbamate (at pH 8.5 and 37°C) [Karns 1991]; 0.031 mM for Carbaryl (at pH 6.8 and 37°C) [Naqvi 2009]; 0.167 mM for dimethyl umbelliferyl phosphate (at pH 6.8 and 37°C) [Naqvi 2009]; 0.223 mM for 1-naphthyl acetate (at pH 6.8 and 37°C) [Naqvi 2009]
kcat in Achromobacter sp. WM111: 0.00000051 s-1 for dimethyl umbelliferyl phosphate (at pH 6.8 and 37°C) [Naqvi 2009]; 1.7 s-1 for Carbaryl (at pH 6.8 and 37°C) [Naqvi 2009]; 52.7 s-1 for 1-naphthyl acetate (at pH 6.8 and 37°C) [Naqvi 2009]
kcat/KM in Achromobacter sp. WM111: 3.1 mM-1 s-1 for dimethyl umbelliferyl phosphate (at pH 6.8 and 37°C) [Naqvi 2009]; 54 mM-1 s-1 for Carbaryl (at pH 6.8 and 37°C) [Naqvi 2009]; 240 mM-1 s-1 for 1-naphthyl acetate (at pH 6.8 and 37°C) [Naqvi 2009]
Specific activity in Achromobacter sp. WM111: 0.025 µmol/min/mg (crude extract, with 4-nitrophenyl acetate as substrate, at pH 8.3 and 25°C) [Derbyshire 1987]; 0.182 µmol/min/mg (after 7.3fold purification, with 4-nitrophenyl acetate as substrate, at pH 8.3 and 25°C) [Derbyshire 1987]; 0.14 µmol/min/mg (crude enzyme from supernatant, at pH 8.5 and 37°C) [Karns 1991]; 7.85 µmol/min/mg (after 58.1fold purification, at pH 8.5 and 37°C) [Karns 1991]
Subunits in Achromobacter sp. WM111: x * 72000, SDS-PAGE [Tomasek 1989]; homodimer (2 * 77000, SDS-PAGE) [Naqvi 2009]
Molecular weight in Achromobacter sp. WM111: 105000 Da (gel filtration) [Derbyshire 1987]; 150000 Da (density gradient centrifugation) [Karns 1991]; 170000 Da (gel filtration) [Karns 1991]
pH optimum in Achromobacter sp. WM111: 9-10.5 [Derbyshire 1987]
Temperature optimum in Achromobacter sp. WM111: 45-53 °C [Derbyshire 1987]
pI in Achromobacter sp. WM111: 4.8 (isoelectric focusing) [Karns 1991]
Thermal stability in Achromobacter sp. WM111: 30-55 °C (incubation at temperatures in excess of 45°C reduce the carbaryl hydrolase activity of the enzyme, with half maximal activity at approximately 55°C. However, incubation at between 30°C and 45°C cause an overall increase in activity) [Naqvi 2009]
Storage in Achromobacter sp. WM111: 0°C, purified enzyme, 48 h, no loss of activity [Derbyshire 1987]
Cloning in Achromobacter sp. WM111: expressed in Pseudomonas putida [Tomasek 1989]; expressed in Escherichia coli BL21(lambdaDE3) cells [Naqvi 2009]
Purification in Achromobacter sp. WM111: protamine sulfate precipitation, ammonium sulfate precipitation, phenyl Sepharose column chromatography, and Biogel A0.5m gel filtration [Derbyshire 1987]; TSK-DEAE column chromatography, TSK-phenyl column chromatography, and Bio-Gel A0.5m gel filtration [Karns 1991]; phenyl Sepharose column chromatography and Superdex 200 gel filtration [Naqvi 2009]
Substrates and products in Rhizobium sp. AC100: 1-naphthyl acetate + H2O -> 1-naphthol + acetate [Hashimoto 2002]; 3,5-dimethylphenyl N-methylcarbamate + H2O -> ? (XMC, 115% activity compared to carbaryl) [Hashimoto 2002]; 4-nitrophenyl acetate + H2O -> 4-nitrophenol + acetate [Hashimoto 2002]; carbaryl + H2O -> 1-naphthol + methylamine + CO2 (i.e. 1-naphthyl N-methylcarbamate, 100% activity) [Hashimoto 2002]; fenobucarb + H2O -> ? (i.e 2-s-butylphenyl N-methylcarbamate, 11% activity compared to carbaryl) [Hashimoto 2002]; isoprocarb + H2O -> ? (i.e. 2-isopropylphenyl N-methylcarbamate, 21% activity compared to carbaryl) [Hashimoto 2002]; methylparathion + H2O -> ? (i.e. O,O-dimethyl-O-4-nitrophenylthiophosphate) [Hashimoto 2002]; metolcarb + H2O -> ? (i.e. 3-methylphenyl N-methylcarbamate, 54% activity compared to carbaryl) [Hashimoto 2002]; hydrolase activity is undetectable with the substrates of carbofuran and chloropropham [Hashimoto 2002]; propoxur + H2O -> ? (i.e. 2-isopropoxyphenyl N-methylcarbamate, 9% activity compared to carbaryl) [Hashimoto 2002]; xylylcarb + H2O -> ? (i.e. 3,4-dimethylphenyl N-methylcarbamate, 61% activity compared to carbaryl) [Hashimoto 2002]; aldicarb + H2O -> ? [Jiang 2021]; carbaryl + H2O -> 1-naphthol + methylamine + CO2 [Jiang 2021, Yang 2017]; carbofuran + H2O -> ? [Jiang 2021]; isoprocarb + H2O -> ? [Jiang 2021]; oxamyl + H2O -> ? [Jiang 2021]; propoxur + H2O -> ? [Jiang 2021]
Inhibitors (-) in Rhizobium sp. AC100: Hg2+ (the enzyme is completely inhibited by 1 mM Hg2+) [Hashimoto 2002]; EDTA, iodoacetamide, diisopropyl fluorophosphate, and paraoxon have no effect on the enzyme activity [Hashimoto 2002]; Hg2+ [Yang 2017]
KM in Rhizobium sp. AC100: 0.062 mM for Carbaryl (at pH 7.0 and 30°C) [Hashimoto 2002]; 0.1088 mM for Carbaryl (at pH 7.5 and 30°C) [Jiang 2021]; 0.2207 mM for oxamyl (at pH 7.5 and 30°C) [Jiang 2021]; 0.88 mM for carbofuran (at pH 7.5 and 30°C) [Jiang 2021]
kcat in Rhizobium sp. AC100: 0.7 s-1 for carbofuran (at pH 7.5 and 30°C) [Jiang 2021]; 4.9 s-1 for oxamyl (at pH 7.5 and 30°C) [Jiang 2021]; 955.9 s-1 for Carbaryl (at pH 7.5 and 30°C) [Jiang 2021]
kcat/KM in Rhizobium sp. AC100: 0.81 mM-1 s-1 for carbofuran (at pH 7.5 and 30°C) [Jiang 2021]; 22 mM-1 s-1 for oxamyl (at pH 7.5 and 30°C) [Jiang 2021]; 8800 mM-1 s-1 for Carbaryl (at pH 7.5 and 30°C) [Jiang 2021]
Specific activity in Rhizobium sp. AC100: 0.05 µmol/min/mg (crude extract, at pH 7.0 and 30°C) [Hashimoto 2002]; 30.7 µmol/min/mg (after 614fold purification, at pH 7.0 and 30°C) [Hashimoto 2002]
Variants in Rhizobium sp. AC100: F152L (the mutation determines the catalytic preference for bicyclic carbamate substrates (carbofuran, carbaryl)) [Jiang 2021]; T494A (the mutation determines the preference for monocyclic carbamate substrates (isoprocarb, propoxur)) [Jiang 2021]; T570I (the mutation determines the preference for linear carbamate substrates (oxamyl, aldicarb)) [Jiang 2021]
Subunits in Rhizobium sp. AC100: homodimer (2 * 82000, SDS-PAGE) [Hashimoto 2002]; x * 90000, SDS-PAGE [Jiang 2021]; x * 88000, SDS-PAGE [Yang 2017]
Molecular weight in Rhizobium sp. AC100: 160000 Da (gel filtration) [Hashimoto 2002]
pH optimum in Rhizobium sp. AC100: 9 (at 30°C) [Hashimoto 2002]
pH range in Rhizobium sp. AC100: 6-11 (the enzyme retains over 80% of its maximal activity between pH values of 6.0 to 11.0) [Hashimoto 2002]
Temperature optimum in Rhizobium sp. AC100: 45 °C [Hashimoto 2002]
pH stability in Rhizobium sp. AC100: 10-11 (the hydrolase is stable within a pH range of 10.0 to 11.0) [Hashimoto 2002]
Thermal stability in Rhizobium sp. AC100: 30-50 °C (the enzyme is stable for 10 min at temperatures up to 30°C, and 50% of the initial activity is retained at 50°C) [Hashimoto 2002]
Cloning in Rhizobium sp. AC100: expressed in Escherichia coli JM109 cells [Hashimoto 2002]; expressed in Escherichia coli BL21(DE3) cells [Jiang 2021]; expressed on the cell surface of Stenotrophomonas sp. YC-1 [Yang 2017]
Purification in Rhizobium sp. AC100: ammonium sulfate precipitation, Q Sepharose column chromatography, SP Sepharose column chromatography, and Sephacryl S-200 gel filtration [Hashimoto 2002]; Ni-NTA agarose resin column chromatography [Jiang 2021]
Substrates and products in Sphingobium sp. CFD-1: aldicarb + H2O -> ? + methylamine + CO2 [Jiang 2020b]; carbaryl + H2O -> 1-naphthol + methylamine + CO2 [Jiang 2020b, Jiang 2021]; carbofuran + H2O -> carbofuran phenol + methylamine + CO2 [Jiang 2020b]; isoprocarb + H2O -> ? + methylamine + CO2 [Jiang 2020b]; no activity with methomyl [Jiang 2020b]; oxamyl + H2O -> ? + methylamine + CO2 [Jiang 2020b]; propoxur + H2O -> ? + methylamine + CO2 [Jiang 2020b]; aldicarb + H2O -> ? [Jiang 2021]; carbofuran + H2O -> ? [Jiang 2021]; isoprocarb + H2O -> ? [Jiang 2021]; oxamyl + H2O -> ? [Jiang 2021]; propoxur + H2O -> ? [Jiang 2021]
Metals and ions in Sphingobium sp. CFD-1: Co2+ (activates) [Jiang 2020b]; Cu2+ (activates) [Jiang 2020b]; Fe2+, Ca2+, Mn2+ and Mg2+ have no obvious effects on the enzyme activity [Jiang 2020b]; Ni2+ (activates) [Jiang 2020b]; Zn2+ (activates) [Jiang 2020b]
Inhibitors (-) in Sphingobium sp. CFD-1: Fe3+ [Jiang 2020b]; Hg2+ [Jiang 2020b]
KM in Sphingobium sp. CFD-1: 0.13322 mM for carbofuran (at pH 7.0 and 30°C) [Jiang 2020b]; 0.1113 mM for Carbaryl (at pH 7.5 and 30°C) [Jiang 2021]; 0.1332 mM for carbofuran (at pH 7.5 and 30°C) [Jiang 2021]; 1.5803 mM for oxamyl (at pH 7.5 and 30°C) [Jiang 2021]
kcat in Sphingobium sp. CFD-1: 9.48 s-1 for carbofuran (at pH 7.0 and 30°C) [Jiang 2020b]; 0.2 s-1 for oxamyl (at pH 7.5 and 30°C) [Jiang 2021]; 9.5 s-1 for carbofuran (at pH 7.5 and 30°C) [Jiang 2021]; 100.5 s-1 for Carbaryl (at pH 7.5 and 30°C) [Jiang 2021]
kcat/KM in Sphingobium sp. CFD-1: 0.13 mM-1 s-1 for oxamyl (at pH 7.5 and 30°C) [Jiang 2021]; 71 mM-1 s-1 for carbofuran (at pH 7.5 and 30°C) [Jiang 2021]; 900 mM-1 s-1 for Carbaryl (at pH 7.5 and 30°C) [Jiang 2021]
Variants in Sphingobium sp. CFD-1: H351A (the mutant loses hydrolysis activity against carbofuran) [Jiang 2020b]; H353A (the mutant loses hydrolysis activity against carbofuran) [Jiang 2020b]; H453A (the mutant loses hydrolysis activity against carbofuran) [Jiang 2020b]; H495A (the mutant loses hydrolysis activity against carbofuran) [Jiang 2020b]; F152L (the mutation determines the catalytic preference for bicyclic carbamate substrates (carbofuran, carbaryl)) [Jiang 2021]; T494A (the mutation determines the preference for monocyclic carbamate substrates (isoprocarb, propoxur)) [Jiang 2021]; T570I (the mutation determines the preference for linear carbamate substrates (oxamyl, aldicarb)) [Jiang 2021]
Subunits in Sphingobium sp. CFD-1: homodimer (2 * 87660, calculated from amino acid sequence) [Jiang 2020b]; x * 90000, SDS-PAGE [Jiang 2021]
pH optimum in Sphingobium sp. CFD-1: 7 [Jiang 2020b]
Temperature optimum in Sphingobium sp. CFD-1: 40 °C [Jiang 2020b]
Cloning in Sphingobium sp. CFD-1: expressed in Escherichia coli BL21(DE3) cells [Jiang 2020b, Jiang 2021]
Purification in Sphingobium sp. CFD-1: Ni-NTA agarose resin column chromatography and Superdex 200 gel filtration [Jiang 2020b]; Ni-NTA agarose resin column chromatography [Jiang 2021]
Substrates and products in Novosphingobium sp. KN65.2: 4-nitrophenyl acetate + H2O -> 4-nitrophenol + acetate [Oeztuerk 2016]; aldicarb + H2O -> ? + methylamine + CO2 (lowest activity) [Oeztuerk 2016]; carbaryl + H2O -> 1-naphthol + methylamine + CO2 (highest activity) [Oeztuerk 2016]; carbofuran + H2O -> carbofuran phenol + methylamine + CO2 (the extent of hydrolysis of carbofuran is about 0.6fold compared to carbaryl) [Oeztuerk 2016]; fenobucarb + H2O -> ? + methylamine + CO2 [Oeztuerk 2016]; isoprocarb + H2O -> ? + methylamine + CO2 (the extent of hydrolysis of carbofuran is about 0.5fold compared to carbaryl) [Oeztuerk 2016]; metolcarb + H2O -> ? + methylamine + CO2 [Oeztuerk 2016]; oxamyl + H2O -> ? + methylamine + CO2 (low activity) [Oeztuerk 2016]; propoxur + H2O -> ? + methylamine + CO2 [Oeztuerk 2016]; aldicarb + H2O -> ? [Jiang 2021]; carbaryl + H2O -> 1-naphthol + methylamine + CO2 [Jiang 2021]; carbofuran + H2O -> ? [Jiang 2021]; isoprocarb + H2O -> ? [Jiang 2021]; oxamyl + H2O -> ? [Jiang 2021]; propoxur + H2O -> ? [Jiang 2021]
Inhibitors (-) in Novosphingobium sp. KN65.2: Hg2+ [Oeztuerk 2016]
KM in Novosphingobium sp. KN65.2: 0.00053 mM for carbofuran (at 37°C, pH not specified in the publication) [Oeztuerk 2016]; 0.0864 mM for carbofuran (at pH 7.5 and 30°C) [Jiang 2021]; 0.1676 mM for Carbaryl (at pH 7.5 and 30°C) [Jiang 2021]; 0.1988 mM for oxamyl (at pH 7.5 and 30°C) [Jiang 2021]
kcat in Novosphingobium sp. KN65.2: 11.46 s-1 for carbofuran (at 37°C, pH not specified in the publication) [Oeztuerk 2016]; 4.1 s-1 for oxamyl (at pH 7.5 and 30°C) [Jiang 2021]; 19.6 s-1 for carbofuran (at pH 7.5 and 30°C) [Jiang 2021]; 1171.2 s-1 for Carbaryl (at pH 7.5 and 30°C) [Jiang 2021]
kcat/KM in Novosphingobium sp. KN65.2: 21 mM-1 s-1 for oxamyl (at pH 7.5 and 30°C) [Jiang 2021]; 270 mM-1 s-1 for carbofuran (at pH 7.5 and 30°C) [Jiang 2021]; 6900 mM-1 s-1 for Carbaryl (at pH 7.5 and 30°C) [Jiang 2021]
Variants in Novosphingobium sp. KN65.2: L152F (the mutation renders the enzyme completely inactive against carbofuran) [Oeztuerk 2016]; F152L (the mutation determines the catalytic preference for bicyclic carbamate substrates (carbofuran, carbaryl)) [Jiang 2021]; T494A (the mutation determines the preference for monocyclic carbamate substrates (isoprocarb, propoxur)) [Jiang 2021]; T570I (the mutation determines the preference for linear carbamate substrates (oxamyl, aldicarb)) [Jiang 2021]
Subunits in Novosphingobium sp. KN65.2: x * 88000, SDS-PAGE [Oeztuerk 2016]; x * 87600, calculated from amino acid sequence [Oeztuerk 2016]; x * 90000, SDS-PAGE [Jiang 2021]
Cloning in Novosphingobium sp. KN65.2: expressed in Escherichia coli BL21(DE3) cells [Oeztuerk 2016, Jiang 2021]
Purification in Novosphingobium sp. KN65.2: His-Spin Protein Miniprep kit [Oeztuerk 2016]; Ni-NTA agarose resin column chromatography [Jiang 2021]
Substrates and products in Pseudomonas sp. XWY-1: 4-nitrophenyl acetate + H2O -> 4-nitrophenol + acetate [Zhu 2018]; aldicarb + H2O -> ? (low activity) [Zhu 2018]; carbaryl + H2O -> 1-naphthol + methylamine + CO2 (best substrate) [Zhu 2018]; carbofuran + H2O -> ? [Zhu 2018]; fenobucarb + H2O -> ? [Zhu 2018]; isoprocarb + H2O -> ? [Zhu 2018]; the enzyme cannot hydrolyze N-acetyl 4-aminophenol, methomyl and oxamyl [Zhu 2018]; propoxur + H2O -> ? [Zhu 2018]
Metals and ions in Pseudomonas sp. XWY-1: Ca2+ (122.13% activity at 1 mM) [Zhu 2018]; Co2+ (158.9% activity at 1 mM) [Zhu 2018]; Fe2+ (117.99% activity at 1 mM) [Zhu 2018]; Mn2+ has no effect on the enzyme activity [Zhu 2018]; Ni2+ (167.9% activity at 1 mM) [Zhu 2018]; Zn2+ (153.08% activity at 1 mM) [Zhu 2018]
Inhibitors (-) in Pseudomonas sp. XWY-1: Cu2+ (41.08% residual activity at 1 mM) [Zhu 2018]; Hg2+ (37.67% residual activity at 1 mM) [Zhu 2018]; EDTA has no effect on the enzyme activity [Zhu 2018]
KM in Pseudomonas sp. XWY-1: 0.07767 mM for Carbaryl (at pH 7.0 and 40°C) [Zhu 2018]
kcat in Pseudomonas sp. XWY-1: 2.12 s-1 for Carbaryl (at pH 7.0 and 40°C) [Zhu 2018]
Variants in Pseudomonas sp. XWY-1: H451A (the mutant shows wild type activity) [Zhu 2018]; H464A (the mutant shows wild type activity) [Zhu 2018]; H467A (the mutant shows 32.68% activity compared to the wild type enzyme) [Zhu 2018]; H467A/H477A (the mutant shows 7.28% activity compared to the wild type enzyme) [Zhu 2018]; H477A (the mutant shows 78.28% activity compared to the wild type enzyme) [Zhu 2018]; H504A (the mutant shows 1.34% activity compared to the wild type enzyme) [Zhu 2018]
Subunits in Pseudomonas sp. XWY-1: x * 88000, SDS-PAGE [Zhu 2018]; x * 87400, calculated from amino acid sequence [Zhu 2018]
pH optimum in Pseudomonas sp. XWY-1: 7 [Zhu 2018]
pH range in Pseudomonas sp. XWY-1: 6-8 (the enzyme retains more than 80% activity after incubation at pH 6.0-8.0) [Zhu 2018]
Temperature optimum in Pseudomonas sp. XWY-1: 40 °C [Zhu 2018]
Temperature range in Pseudomonas sp. XWY-1: 30-50 °C (more than 60% activity between 30 and 50°C) [Zhu 2018]
Thermal stability in Pseudomonas sp. XWY-1: 4-50 °C (the enzyme retains more than 80% activity after 6 h incubation at temperatures ranging from 4 to 30ºC. However, nearly 80% of the enzyme activity is lost when the temperature is higher than 50ºC for 6 h) [Zhu 2018]
Cloning in Pseudomonas sp. XWY-1: expressed in Escherichia coli BL21(DE3) cells [Zhu 2018]
Purification in Pseudomonas sp. XWY-1: His-bind resin column chromatography [Zhu 2018]
Natural substrates and products in Agrobacterium sp. XWY-2: 4-nitrophenyl acetate + H2O -> 4-nitrophenol + acetate [Ke 2021]; aldicarb + H2O -> ? (34.74% activity compared to carbaryl) [Ke 2021]; carbaryl + H2O -> 1-naphthol + methylamine + CO2 (100% activity) [Ke 2021]; carbofuran + H2O -> 7-phenol + methylamine + CO2 (51.24% activity compared to carbaryl) [Ke 2021]; fenobucarb + H2O -> ? (69.84% activity compared to carbaryl) [Ke 2021]; isoprocarb + H2O -> ? (i.e. 2-isopropylphenyl N-methylcarbamate, 2% activity compared to carbaryl) [Ke 2021]; the enzyme does not hydrolyze N-acetyl-4-aminophenol or methomyl [Ke 2021]; oxamyl + H2O -> ? (31.25% activity compared to carbaryl) [Ke 2021]; propoxur + H2O -> ? (66.01% activity compared to carbaryl) [Ke 2021]
Inhibitors (-) in Agrobacterium sp. XWY-2: EDTA (strongly inhibited by 1 mM EDTA. The activity can be restored after supplementing with Mn2+, Co2+, Mg2+, Ca2+ and Ni2+) [Ke 2021]
KM in Agrobacterium sp. XWY-2: 0.03801 mM for Carbaryl (at pH 8.0 and 30°C) [Ke 2021]
kcat in Agrobacterium sp. XWY-2: 0.33 s-1 for Carbaryl (at pH 8.0 and 30°C) [Ke 2021]
kcat/KM in Agrobacterium sp. XWY-2: 8.7 mM-1 s-1 for Carbaryl (at pH 8.0 and 30°C) [Ke 2021]
Variants in Agrobacterium sp. XWY-2: D437A (inactive) [Ke 2021]; H341A (inactive) [Ke 2021]; H343A (inactive) [Ke 2021]; H346A (inactive) [Ke 2021]; H416A (inactive) [Ke 2021]
Subunits in Agrobacterium sp. XWY-2: x * about 75000, SDS-PAGE [Ke 2021]
pH optimum in Agrobacterium sp. XWY-2: 8 [Ke 2021]
Temperature optimum in Agrobacterium sp. XWY-2: 30 °C [Ke 2021]
Temperature range in Agrobacterium sp. XWY-2: 20-40 °C (more than 50% activity between 20 and 40°C) [Ke 2021]
pH stability in Agrobacterium sp. XWY-2: 6-8 (at pH values ranging from 6.0 to 8.0, the activity of the enzyme remains above 80% for 2 h) [Ke 2021]
Thermal stability in Agrobacterium sp. XWY-2: 4-40 °C (the activity of the enzyme remains above 70% after incubation at 4-40°C for 2 h. When the enzyme is incubated above 60°Cfor 2 h, it loses about 95% of its activity) [Ke 2021]
Cloning in Agrobacterium sp. XWY-2: expressed in Escherichia coli BL21(DE3) cells [Ke 2021]
Purification in Agrobacterium sp. XWY-2: Ni-NTA column chromatography [Ke 2021]
Substrates and products in Blastobacter sp. M501: 1-naphthyl acetate + H2O -> 1-naphthol + acetate (2% activity compared to carbaryl) [Hayatsu 1993]; 3,5-dimethylphenyl N-methylcarbamate + H2O -> ? (66% activity compared to carbaryl) [Hayatsu 1993]; 4-nitrophenyl acetate + H2O -> 4-nitrophenol + acetate (4% activity compared to carbaryl) [Hayatsu 1993]; carbaryl + H2O -> 1-naphthol + methylamine + CO2 (i.e. 1-naphthyl N-methylcarbamate, 100% activity) [Hayatsu 1993]; fenobucarb + H2O -> ? (i.e 2-S-butylphenyl N-methylcarbamate, 2% activity compared to carbaryl) [Hayatsu 1993]; isoprocarb + H2O -> ? (i.e. 2-isopropylphenyl N-methylcarbamate, 2% activity compared to carbaryl) [Hayatsu 1993]; metolcarb + H2O -> ? (i.e. 3-methylphenyl N-methylcarbamate, 62% activity compared to carbaryl) [Hayatsu 1993]; hydrolase activity is not detected with the substrates of fenitrothion, methylparathion, paraoxon, chloropropham, swep, propanil, and linuron [Hayatsu 1993]; propoxur + H2O -> ? (i.e. 2-isopropoxyphenyl N-methylcarbamate, 14% activity compared to carbaryl) [Hayatsu 1993]; xylylcarb + H2O -> ? (i.e. 3,4-dimethylphenyl N-methylcarbamate, 88% activity compared to carbaryl) [Hayatsu 1993]
Metals and ions in Blastobacter sp. M501: Fe2+, Fe3+, Cu2+, Zn2+, Ba2+, Ca2+, Co2+, K+, Mg2+, Mn2+, and Mn3+ do not affect the enzyme activity [Hayatsu 1993]
Inhibitors (-) in Blastobacter sp. M501: Hg2+ (complete inhibition at 1 mM) [Hayatsu 1993]; EDTA, iodoacetoamide, diisopropyl fluorophosphate, and paraoxon have no effect on the enzyme activity [Hayatsu 1993]
KM in Blastobacter sp. M501: 0.055 mM for Carbaryl (at pH 7.0 and 30°C) [Hayatsu 1993]; 0.172 mM for xylylcarb (at pH 7.0 and 30°C) [Hayatsu 1993]
Specific activity in Blastobacter sp. M501: 2.3 µmol/min/mg (crude extract, at pH 7.0 and 30°C) [Hayatsu 1993]; 704.3 µmol/min/mg (after 306.2fold purification, at pH 7.0 and 30°C) [Hayatsu 1993]
Subunits in Blastobacter sp. M501: homodimer (2 * 84000, SDS-PAGE) [Hayatsu 1993]
Molecular weight in Blastobacter sp. M501: 166000 Da (gel filtration) [Hayatsu 1993]
pH optimum in Blastobacter sp. M501: 9 (at 30°C) [Hayatsu 1993]
pH range in Blastobacter sp. M501: 6-11 (the enzyme retains over 80% of its maximum activity between pH values of 6.0 to 11.0) [Hayatsu 1993]
Temperature optimum in Blastobacter sp. M501: 45 °C [Hayatsu 1993]
pH stability in Blastobacter sp. M501: 10-11 (the hydrolase is stable in a pH range of 10.0 to 11.0) [Hayatsu 1993]
Thermal stability in Blastobacter sp. M501: 30-50 °C (the enzyme is stable at temperature up to 30°C, and 50% of the initial activity is retained at 50°C. The enzyme is not stable at temperatures above 40°C) [Hayatsu 1993]
Purification in Blastobacter sp. M501: protamine sulfate treatment, ammonium sulfate precipitation, Phenyl-Sepharose CL-4B column chromatography, DEAE-Toyopearl 650 column chromatography, Toyopearl HW-55 gel filtration, and hydroxylapatite column chromatography [Hayatsu 1993]

Enzyme: EC 3.5.1.137: N-methylcarbamate hydrolase.
MetaCyc pathways: carbaryl degradation; carbofuran degradation I; carbofuran degradation II; carbofuran degradation III
Protein in Aspergillus niger: studied in [Zhang 2003]
Names used in Aspergillus niger: carbaryl hydrolase [Zhang 2003]; cehA [Zhang 2003]; cfdJ [Zhang 2003]; mcbA [Zhang 2003]
Protein in Achromobacter sp. WM111: studied in [Derbyshire 1987, Karns 1991, Tomasek 1989, Naqvi 2009]
Names used in Achromobacter sp. WM111: carbofuran hydrolase [Derbyshire 1987, Karns 1991, Tomasek 1989]; MCD [Tomasek 1989, Naqvi 2009]; methylcarbamate hydrolase [Tomasek 1989]; methyl carbamate-degrading hydrolase [Naqvi 2009]
Protein in Rhizobium sp. AC100: cehA (Q8RR61) [Hashimoto 2002, Jiang 2021, Yang 2017]
Names used in Rhizobium sp. AC100: carbaryl hydrolase [Hashimoto 2002, Yang 2017]; cehA [Hashimoto 2002, Jiang 2021, Yang 2017]; carbamate hydrolase [Jiang 2021]
Protein in Sphingobium sp. CFD-1: studied in [Jiang 2020b]; A0A6B9IL91 [Jiang 2021]
Names used in Sphingobium sp. CFD-1: carbofuran hydrolase [Jiang 2020b]; cehA [Jiang 2020b, Jiang 2021]; carbamate hydrolase [Jiang 2021]
Protein in Novosphingobium sp. KN65.2: studied in [Oeztuerk 2016]; A0A158SQ52 [Jiang 2021]
Names used in Novosphingobium sp. KN65.2: carbamate hydrolase [Oeztuerk 2016, Jiang 2021]; cfdJ [Oeztuerk 2016]; cehA [Jiang 2021]
Protein in Pseudomonas sp. XWY-1: A0A1S6TLL2 [Zhu 2018]
Names used in Pseudomonas sp. XWY-1: carbaryl hydrolase [Zhu 2018]; mcbA [Zhu 2018]
Protein in Agrobacterium sp. XWY-2: studied in [Ke 2021]
Names used in Agrobacterium sp. XWY-2: carbaryl hydrolase [Ke 2021]; CarH [Ke 2021]
Protein in Blastobacter sp. M501: studied in [Hayatsu 1993]
Names used in Blastobacter sp. M501: carbaryl hydrolase [Hayatsu 1993]

References:
[Hayatsu 1993] Hayatsu, M.; Nagata, T. Purification and characterization of carbaryl hydrolase from Blastobacter sp. strain M501 (1993), Appl. Environ. Microbiol., 59, 2121-2125 .
[Hashimoto 2002] Hashimoto, M.; Fukui, M.; Hayano, K.; Hayatsu, M. Nucleotide sequence and genetic structure of a novel carbaryl hydrolase gene (cehA) from Rhizobium sp. strain AC100 (2002), Appl. Environ. Microbiol., 68, 1220-1227 .
[Jiang 2020b] Jiang, W.; Gao, Q.; Zhang, L.; Wang, H.; Zhang, M.; Liu, X.; Zhou, Y.; Ke, Z.; Wu, C.; Qiu, J.; Hong, Q. Identification of the key amino acid sites of the carbofuran hydrolase CehA from a newly isolated carbofuran-degrading strain Sphingbium sp. CFD-1 (2020), Ecotoxicol. Environ. Saf., 189, 109938 .
[Ke 2021] Ke, Z.; Zhu, Q.; Jiang, W.; Zhou, Y.; Zhang, M.; Jiang, M.; Hong, Q. Heterologous expression and exploration of the enzymatic properties of the carbaryl hydrolase CarH from a newly isolated carbaryl-degrading strain (2021), Ecotoxicol. Environ. Saf., 224, 112666 .
[Oeztuerk 2016] Oeztuerk, B.; Ghequire, M.; Nguyen, T.P.; De Mot, R.; Wattiez, R.; Springael, D. Expanded insecticide catabolic activity gained by a single nucleotide substitution in a bacterial carbamate hydrolase gene (2016), Environ. Microbiol., 18, 4878-4887 .
[Zhang 2003] Zhang, Q.; Liu, Y.; Liu, Y.H. Purification and characterization of a novel carbaryl hydrolase from Aspergillus niger PY168 (2003), FEMS Microbiol. Lett., 228, 39-44 .
[Derbyshire 1987] Derbyshire, M.; Karns, J.; Kearney, P.; Nelson, J. Purification and characterization of an N-methylcarbamate pesticide hydrolyzing enzyme (1987), J. Agric. Food Chem., 35, 871-877 .
[Karns 1991] Karns, J.; Tomasek, P. Carbofuran hydrolase - Purification and properties (1991), J. Agric. Food Chem., 39, 1004-1008 .
[Tomasek 1989] Tomasek, P.H.; Karns, J.S. Cloning of a carbofuran hydrolase gene from Achromobacter sp. strain WM111 and its expression in gram-negative bacteria (1989), J. Bacteriol., 171, 4038-4044 .
[Naqvi 2009] Naqvi, T.; Cheesman, M.J.; Williams, M.R.; Campbell, P.M.; Ahmed, S.; Russell, R.J.; Scott, C.; Oakeshott, J.G. Heterologous expression of the methyl carbamate-degrading hydrolase MCD (2009), J. Biotechnol., 144, 89-95 .
[Zhu 2018] Zhu, S.; Qiu, J.; Wang, H.; Wang, X.; Jin, W.; Zhang, Y.; Zhang, C.; Hu, G.; He, J.; Hong, Q. Cloning and expression of the carbaryl hydrolase gene mcbA and the identification of a key amino acid necessary for carbaryl hydrolysis (2018), J. Hazard. Mater., 344, 1126-1135 .
[Jiang 2021] Jiang, W.; Liu, Y.; Ke, Z.; Zhang, L.; Zhang, M.; Zhou, Y.; Wang, H.; Wu, C.; Qiu, J.; Hong, Q. Substrate preference of carbamate hydrolase CehA reveals its environmental behavior (2021), J. Hazard. Mater., 403, 123677 .
[Yang 2017] Yang, C.; Xu, X.; Liu, Y.; Jiang, H.; Wu, Y.; Xu, P.; Liu, R. Simultaneous hydrolysis of carbaryl and chlorpyrifos by Stenotrophomonas sp. strain YC-1 with surface-displayed carbaryl hydrolase (2017), Sci. Rep., 7, 13391 .